PLEKHA8P1 (Homo sapiens): relations recorded in Comparative Toxicogenomics Database
Gene-to-gene relations here were derived automatically, often by joining two papers through a shared chemical. They need not mean that one gene acts on the other.

PLEKHA8P1 is affected by Aflatoxin B2 alpha [PMID 30157460]; CGP 52608 [PMID 28238834]; atrazine [PMID 22378314]; benzo[a]pyrene [PMID 27901495, 30157460, 32234424]; cadmium atom [PMID 35301059]; leflunomide [PMID 28988120]; sodium arsenite [PMID 34032870]; sunitinib [PMID 31533062]; thapsigargin [PMID 22378314]; tunicamycin [PMID 22378314]; valproic acid [PMID 25979313, 29154799].
PLEKHA8P1 is in a complex with RORA.